Relations of Homo sapiens ALDH3A2 in Comparative Toxicogenomics Database, through Pathway Commons
This database curates links between chemicals and genes. Its gene-to-gene pairs are inferred by rule, often only because both genes are linked to the same chemical, so the cited papers may not show a direct effect.

ALDH3A2 has its expression controlled by NOG [PMID 27188386]; TGFB1 [PMID 30165855].
ALDH3A2 is affected by (+)-catechin [PMID 24763279]; (-)-epigallocatechin 3-gallate [PMID 22079256]; 17beta-estradiol [PMID 30165855]; 2,3,7,8-tetrachlorodibenzodioxine [PMID 12377990, 15345368, 15358164, 18465118, 19684285, 20106945 and 1 more]; 2-hydroxyethyl methacrylate [PMID 30497689]; 2-methylcholine [PMID 21179406]; Arsenic Trioxide [PMID 20458559]; Bisphenol B [PMID 34186270]; N(alpha)-methyl-L-tryptophan [PMID 31054353]; Resveratrol [PMID 23557933]; Rosiglitazone [PMID 25572481]; S-(1,2-dichlorovinyl)-L-cysteine [PMID 35811015]; Tanshinone I [PMID 15849732]; Yessotoxin [PMID 30679557]; acrolein [PMID 32699268, 32845096]; aflatoxin B1 [PMID 27153756]; alpha-pinene [PMID 32699268]; antimonite [PMID 32076005]; aristolochic acid A [PMID 33212167]; arsenite(3-) [PMID 32076005]; benzo[a]pyrene [PMID 19770486, 20127859, 21802500, 26238291, 27901495]; bezafibrate [PMID 16837225]; bicalutamide [PMID 15638997]; bisphenol A [PMID 33376534, 34186270]; bisphenol F [PMID 34186270].
ALDH3A2 is affected by butan-1-ol [PMID 29432896]; cadmium atom [PMID 29741670, 35301059]; caffeine [PMID 35688186]; cisplatin [PMID 27392435]; cobalt dichloride [PMID 19376846]; copper(II) sulfate [PMID 19549813]; cycloheximide [PMID 19684285]; cyclosporin A [PMID 19770486, 20106945, 23830897, 25562108, 27989131]; dicrotophos [PMID 28302478]; dorsomorphin [PMID 27188386]; doxorubicin [PMID 29803840]; genistein [PMID 18847459]; ivermectin [PMID 32959892]; lead(0) [PMID 19921347]; lipopolysaccharide [PMID 35811015]; nickel sulfate [PMID 22714537]; ochratoxin A [PMID 32905824]; ozone [PMID 32699268, 32845096]; paracetamol [PMID 17522070, 21420995, 25704631, 29067470, 29246445]; phenobarbital [PMID 19159669, 23091169]; picoxystrobin [PMID 33512557]; potassium chromate [PMID 22079256]; quercetin [PMID 21632981]; rotenone [PMID 33512557]; sodium arsenite [PMID 25879800].
ALDH3A2 is affected by sulforaphane [PMID 31838189]; sunitinib [PMID 31533062]; temozolomide [PMID 31758290]; tert-butyl hydroperoxide [PMID 15336504]; thimerosal [PMID 27188386]; torkinib [PMID 30679557]; trichostatin A [PMID 24935251, 26272509, 27188386]; valproic acid [PMID 29154799]; volatile organic compound [PMID 32699268]; zoledronic acid [PMID 24714768].